Curated chemical-gene interactions, Comparative Toxicogenomics Database
Organism: organism not stated

The compound results in decreased activity of protein:
- TYMS (PMID 21879757)

Compound: BGC945 (MeSH C504662)
